5beta-dihydrotestosterone + NADPH + H(+) = 5beta-androstane-3beta,17beta-diol + NADP(+)
Rhea reaction RHEA:69012

Left side:
- 5beta-dihydrotestosterone [5β-dihydrotestosterone]: CHEBI:2150; formula C19H30O2, charge 0; SMILES C[C@]12CCC(=O)C[C@H]1CC[C@@H]1[C@@H]2CC[C@]2(C)[C@@H](O)CC[C@@H]12
- NADPH [NADPH(4−)]: CHEBI:57783; formula C21H26N7O17P3, charge -4; SMILES NC(=O)C1=CN([C@@H]2O[C@H](COP(=O)([O-])OP(=O)([O-])OC[C@H]3O[C@@H](n4cnc5c(N)ncnc54)[C@H](OP(=O)([O-])[O-])[C@@H]3O)[C@@H](O)[C@H]2O)C=CC1
- H(+) [hydron]: CHEBI:15378; formula H, charge 1; SMILES [H+]
Right side:
- 5beta-androstane-3beta,17beta-diol [5β-androstane-3β,17β-diol]: CHEBI:36715; formula C19H32O2, charge 0; SMILES C[C@]12CC[C@H](O)C[C@H]1CC[C@@H]1[C@@H]2CC[C@]2(C)[C@@H](O)CC[C@@H]12
- NADP(+) [NADP(3−)]: CHEBI:58349; formula C21H25N7O17P3, charge -3; SMILES NC(=O)c1ccc[n+]([C@@H]2O[C@H](COP(=O)([O-])OP(=O)([O-])OC[C@H]3O[C@@H](n4cnc5c(N)ncnc54)[C@H](OP(=O)([O-])[O-])[C@@H]3O)[C@@H](O)[C@H]2O)c1
Reaction SMILES (left to right): [H][C@]12CC[C@]3([H])[C@]([H])(CC[C@]4(C)[C@@H](O)CC[C@@]34[H])[C@@]1(C)CCC(=O)C2.NC(=O)C1=CN([C@@H]2O[C@H](COP(=O)([O-])OP(=O)([O-])OC[C@H]3O[C@@H](N4C=NC5=C4N=CN=C5N)[C@H](OP(=O)([O-])[O-])[C@@H]3O)[C@@H](O)[C@H]2O)C=CC1.[H+]>>[H][C@]12CC[C@]3([H])[C@]([H])(CC[C@]4(C)[C@@H](O)CC[C@@]34[H])[C@@]1(C)CC[C@H](O)C2.NC(=O)C1=CC=C[N+]([C@@H]2O[C@H](COP(=O)([O-])OP(=O)([O-])OC[C@H]3O[C@@H](N4C=NC5=C4N=CN=C5N)[C@H](OP(=O)([O-])[O-])[C@@H]3O)[C@@H](O)[C@H]2O)=C1
Status: approved, chemically balanced.
Gene Ontology function: GO:0000253 3-beta-hydroxysteroid 3-dehydrogenase (NADP+) activity
Specific form of: a 3beta-hydroxysteroid + NADP(+) = a 3-oxosteroid + NADPH + H(+) (RHEA:34787)

Enzymes curated in Swiss-Prot (2 proteins, 2 organisms):
- Homo sapiens (Human): DHRS4, Dehydrogenase/reductase SDR family member 4 (Q9BTZ2; physiological direction left-to-right; experimental; PMID:18571493, PMID:19056333)
- Pongo abelii (Sumatran orangutan) (Pongo pygmaeus abelii): DHRS4, Dehydrogenase/reductase SDR family member 4 (Q5RCF8; physiological direction left-to-right; by similarity)

Literature: PMID:19056333
